COVID-19-diabetes mellitus molecular tetrahedron
The COVID-19-diabetes mellitus molecular tetrahedron. Mehdi Mahmudpour, et al. Mol Biol Rep. 2022;49(5):4013-4024. PMC8784222, F2

A The ACE2/ Ang-(1–7)/MasR axis improves insulin sensitivity via activation of the Akt/PI3K/IRS1/JNK pathway. Ang II-induced AT1R activation disrupts insulin-stimulated IRS-1/IRS-2-associated PI3-kinase pathway activities through p38 MAPK, thereby impairing GLUT-4 translocation into membrane of insulin-sensitive tissues. Increased activity of AT1R also has inhibitory effects on insulin receptor signaling and PPARɣ expression through the activation of p38MAPK. B CD36 orchestrates an intracellular metabolic cascade which is involved in metabolism of lipids, leading to overexpression of inflammatory enzymes which inhibit intracellular signaling of insulin receptor. CD36 also induces overexpression of inflammatory cytokines and DPP4 through interaction with TLR2/4. Inflammatory cytokines such as NF-κB, TNF-α, IL6, IL12 have inhibitory effects on insulin signaling. DPP4 inactivates GLP-1/GIP, resulting to disruption of glucose metabolism

Automatic matches of the figure's words to Homo sapiens gene names (unchecked): ACE, MAK, ACE2, PDK1, MTOR, CD36, ACY1, LPA, TLR2, TLR4, IL6, DPP4, GIP
